Pathway figure: Retinoid receptors and hypoxia
Paper: The Hypoxia–Retinoid Axis in Idiopathic Pulmonary Fibrosis: Multifaceted Etiology and Therapeutic Potential. Daniel Paz-Gomez, et al. Int J Mol Sci. 2025 Jun;26(11). PMC12154794, F2

Caption: Retinoid receptors and hypoxia. The activation of retinoic acid-related orphan receptor α (ROR α) ameliorates the deleterious mechanisms induced by hypoxia, while the peroxisome proliferator-activated receptor (PPAR) and Retinoid X receptor (RXR) signaling pathways are affected by hypoxia
